An enzyme class
Reactions measured:
- L-Aspartate <-> D-Aspartate

EC 5.1.1.13, aspartate racemase (SABIO-RK enzyme)
Other names: aspartate racemase; D-aspartate racemase; McyF
Class: Isomerases > Racemases and epimerases > Acting on amino acids and derivatives